hsa-miR-640
Homo sapiens, miRTarBase

Content: experimentally tested microRNA to target interactions; genes are those of the organism named

Weak evidence from HITS-CLIP, PMID 19536157 (3):
DCP2 BRAP C19orf47

Weak evidence from HITS-CLIP, PMID 22927820 (4):
- F2R (coagulation factor II thrombin receptor)
- HAS2 (hyaluronan synthase 2)
- MTRNR2L10 (MT-RNR2 like 10 (pseudogene))
- ZSCAN2 (zinc finger and SCAN domain containing 2)

Weak evidence from HITS-CLIP, PMID 23313552 (2):
- APEX2 (apurinic/apyrimidinic endodeoxyribonuclease 2)
- HIP1 (huntingtin interacting protein 1)

Weak evidence from HITS-CLIP, PMID 23706177 (1):
ZNF578

Weak evidence from HITS-CLIP, PMID 23824327 (166):
USP1, CYP20A1, GATAD1, ZNF321P, TRPV2, RAB11FIP1, GSR, RNF11, ARIH2OS, TLR6, ZNF431, HILPDA, STOML1, JPH2, S1PR3, GBP4, RBBP4, NPHS1, PIGO, NPHP1, ATCAY, FAM9B, RNF19B, CD96, TXNL1,
CCDC69, FBLIM1, AGO3, FBXL2, ZNF430, SLC15A2, ZNF786, ZNF517, ORAI2, COA8, TTC31, IVD, SLC5A8, CHCHD5, PLSCR1, HOOK3, POLR3A, KICS2, MAN2A2, ANKRD36, OPA3, SLC28A1, ZBTB43, SEC24D, MSANTD3,
APOH, ZBTB8B, MRPS10, ZNF554, ZNF708, P2RX7, KIR3DX1, APOBEC3A, FXN, EIF2A, CMBL, IRF1, ENSA, TIMM29, ITIH5, PHLDA3, TMEM154, TRIP11, PLEKHA2, DEGS1, KIF1C, FLVCR1, TAOK1, PPP1R3B, SWSAP1,
RTN2, ZNF584, CHST6, LRRC27, BCLAF3, MTRNR2L5, METTL14, TMOD2, CRK, IL23R, TTC4, CYB5A, LIAS, YPEL1, RPS6, KCNMB1, NOA1, KLHDC8A, CCDC30, FPR2, PBOV1, NUBPL, CWF19L1, GLTP, ASB8,
XPOT, ZNF43, ANKRD62, HIF1AN, FFAR4, RNF115, STK25, LACTB, XIAP, SLC1A5, DARS2, CACNB2, RTL10, DLEU1, BORCS5, TIMM50, VMAC, WNT7B, ZNF724, MFSD11, ZNF34, EMP2, ARPC2, ZNF426, CYTIP,
TRIM72, SLC35F6, ZNF347, UBN2, ZNF576, ZNF519, NWD1, PDE6A, ZNF84, DCUN1D2, AOPEP, IFT38, MRPL49, MAP3K9, DHTKD1, LIPG, SNX2, PDE7A, ARHGEF39, AS3MT, C2orf72, ALDOA, FUT2, WDR12, ITGAL,
CACNG8, POLM, TSPYL1, DNAAF10, DIS3, HFE, PDLIM3, CCR6, CDK4, PAG1, C15orf40, MELK, TIRAP, TIMM8A, ABHD17B, MANEAL

Weak evidence from HITS-CLIP, PMID 27418678 (4):
ZNF257, MPPE1, LRRC58, FAM241A

Weak evidence from PAR-CLIP, PMID 20371350 (3):
MTRNR2L1, TMCC1, EIF5

Weak evidence from PAR-CLIP, PMID 21572407 (2):
- ARIH1 (ariadne RBR E3 ubiquitin protein ligase 1)
- TNPO1 (transportin 1)

Weak evidence from PAR-CLIP, PMID 22100165 (1):
- SENP6 (SUMO specific peptidase 6)

Weak evidence from PAR-CLIP, PMID 22291592 (1):
- TENT5A (terminal nucleotidyltransferase 5A)

Weak evidence from PAR-CLIP, PMID 23446348 (7):
- HMX2 (H6 family homeobox 2)
- F2RL1 (F2R like trypsin receptor 1)
- ALDH2 (aldehyde dehydrogenase 2 family member)
- MAN1A2 (mannosidase alpha class 1A member 2)
- MTRNR2L3 (MT-RNR2 like 3 (pseudogene))
- SLCO2B1 (solute carrier organic anion transporter family member 2B1)
- USP9X (ubiquitin specific peptidase 9 X-linked)

Weak evidence from PAR-CLIP, PMID 24398324 (2):
MOB4 HSPE1-MOB4

Weak evidence from PAR-CLIP, PMID 26701625 (4):
ABHD15, POTEG, POTEM, SOCS7

Weak evidence from PAR-CLIP, PMID 27292025 (2):
COX8A, EFCAB11
